Ortholog: ATP-dependent RNA helicase DDX5/DBP2
KEGG ortholog K12823
Symbol: DDX5, DBP2
EC: 5.6.2.7

Pathways
- Spliceosome (map03040)
- Transcriptional misregulation in cancer (map05202)
- Proteoglycans in cancer (map05205)

Functional classification
- KEGG Orthology (KO) > Brite Hierarchies > Protein families: genetic information processing > Spliceosome
- KEGG Orthology (KO) > Brite Hierarchies > Protein families: genetic information processing > Ribosome biogenesis
- Enzymes > 5. Isomerases > 5.6  Isomerases altering macromolecular conformation > 5.6.2  Enzymes altering nucleic acid conformation > 5.6.2.7  DEAD-box RNA helicase
- Spliceosome > Complex A > U1 snRNP components > U1 related factors
- Spliceosome > Complex B > U1 snRNP components > U1 related factors
- Ribosome biogenesis > Eukaryotic type > Pre-60S particles > Helicases

Genes in model organisms
- Homo sapiens (human): DDX5
- Mus musculus (house mouse): Ddx5
- Drosophila melanogaster (fruit fly): CG10077, Rm62, mahe, X:<6633959..>6636169 CG14443
- Caenorhabditis elegans (nematode): ddx-17
- Saccharomyces cerevisiae (budding yeast): DBP2
- Arabidopsis thaliana (thale cress): RH20, DRH1, AT3G06480, AT5G14610, AT5G63120
- Rattus norvegicus (rat): Ddx5
- Danio rerio (zebrafish): ddx5
- Schizosaccharomyces pombe (fission yeast): dbp2
- Oryza sativa japonica (Japanese rice): OsJ_02174, 4327645, 4351155, 9268869, 9271802

Cross-references
- COG: COG0513
- GO: 0003724

References
- Endoh H et al. Purification and identification of p68 RNA helicase acting as a transcriptional coactivator specific for the activation function 1 of human estrogen receptor alpha. Mol Cell Biol 19:5363-72 (1999) doi:10.1128/MCB.19.8.5363
- Kar A et al. RNA helicase p68 (DDX5) regulates tau exon 10 splicing by modulating a stem-loop structure at the 5' splice site. Mol Cell Biol 31:1812-21 (2011) doi:10.1128/MCB.01149-10
